Formoterol, but not clenbuterol, induces MB in a GBGamma-Akt-NOS-sGC-dependent manner despite increased cAMP accumulation
Structural and pharmacological basis for the induction of mitochondrial biogenesis by formoterol but not clenbuterol. Robert B. Cameron, et al. Sci Rep. 2017;7:10578. PMC5585315, F7

Formoterol, but not clenbuterol, induces MB in a Gβγ-Akt-NOS-sGC-dependent manner despite increased cAMP accumulation. Both formoterol and clenbuterol activate Gαs-dependent signaling to activate adenylate cyclase (AC) and promote cAMP accumulation. However, only formoterol activates the Gβγ-PI3K-Akt-eNOS-sGC pathway, and it is this pathway that is necessary for β2AR-induced MB in RPTC.

Possible Homo sapiens genes, matched automatically to the figure's text: SGCB, AKT2, ADCY5, AKT1, ADCY4, PIK3CG, AKT3, ADCY2, PIK3CB, PIK3CD, ADCY3, ADRB2, ADCY6, ADCY8, ADCY10, ADCY7, ADCY1, PIK3CA, NOS3, ADCY9, PIK3R3, PIK3R5, PIK3R4, PIK3R6, NDUFS1
